Heme-thiolate(P-450)
KEGG compound C05009

Properties:
- Formula: C38H37FeN6O6SR2

Cross-references:
- PubChem: 7492
- ChEBI: 36073
